Schematics of the multiscale model used by Li et al
Integrating Multiscale Modeling with Drug Effects for Cancer Treatment. Xiangfang L. Li, et al. Cancer Inform. 2015;14(Suppl 5):21-31. PMC4712979, F2

Schematics of the multiscale model used by Li et al. ρ is the nonproliferating cells ratio, β is the balancing factor that models extra variabilities such as logistic constraint. γ is the drug effect coefficient, [ERK] denotes the mean concentration level of ERK in cells. xi and xj are the gene expression (protein) levels, αi > 0 and αj > 0 are the degradation and synthesis rates, respectively. ηdrug is the drug effects factor. The expected impact of Lapatinib is the suppression of the Rapidly Accelerated Fibrosarcoma (RAF)/RAS pathway or reduces the concentration level of [ERK] and thus, the prevention of cancer cells from proliferation.
